L-lysine biosynthesis via DAP pathway in Rhizobium rhizogenes (strain K84 / ATCC BAA-868) (Agrobacterium radiobacter)

Class: Amino-acid biosynthesis

Sub-pathway: (S)-tetrahydrodipicolinate from L-aspartate
Step 4 of 4: 4-hydroxy-tetrahydrodipicolinate reductase, gene dapB (Arad_0295), UniProt B9J6R4, EC 1.17.1.8
  (S)-2,3,4,5-tetrahydrodipicolinate + NAD(+) + H2O = (2S,4S)-4-hydroxy-2,3,4,5-tetrahydrodipicolinate + NADH + H(+) [RHEA:35323]
  (S)-2,3,4,5-tetrahydrodipicolinate + NADP(+) + H2O = (2S,4S)-4-hydroxy-2,3,4,5-tetrahydrodipicolinate + NADPH + H(+) [RHEA:35331]
  Location: Cytoplasm
  Function: Catalyzes the conversion of 4-hydroxy-tetrahydrodipicolinate (HTPA) to tetrahydrodipicolinate.
  Evidence for the pathway: by sequence model

Sub-pathway: LL-2,6-diaminopimelate from (S)-tetrahydrodipicolinate (succinylase route)
Step 1 of 3: 2,3,4,5-tetrahydropyridine-2,6-dicarboxylate N-succinyltransferase, gene dapD (Arad_0685), UniProt B9J8D1, EC 2.3.1.117
  (S)-2,3,4,5-tetrahydrodipicolinate + succinyl-CoA + H2O = (S)-2-succinylamino-6-oxoheptanedioate + CoA [RHEA:17325]
  Location: Cytoplasm
  Evidence for the pathway: by sequence model
Step 3 of 3: Succinyl-diaminopimelate desuccinylase, gene dapE (Arad_0684), UniProt B9J8D0, EC 3.5.1.18
  N-succinyl-(2S,6S)-2,6-diaminopimelate + H2O = (2S,6S)-2,6-diaminopimelate + succinate [RHEA:22608]
  Cofactors: Zn(2+), Co(2+)
  Evidence for the pathway: by sequence model

Sub-pathway: DL-2,6-diaminopimelate from LL-2,6-diaminopimelate
Step 1 of 1: Diaminopimelate epimerase, gene dapF (Arad_4405), UniProt B9JCL3, EC 5.1.1.7
  (2S,6S)-2,6-diaminopimelate = meso-2,6-diaminopimelate [RHEA:15393]
  Location: Cytoplasm
  Evidence for the pathway: by sequence model
